# ABC-type D-galactose transporter
EC 7.5.2.11
Class: Translocases > Catalysing the translocation of carbohydrates and their derivatives > Linked to the hydrolysis of a nucleoside triphosphate
Systematic name: ATP phosphohydrolase (ABC-type, D-galactose-importing)
Also called: D-galactose transporting ATPase; D-galactose ABC transporter; mglBAC (gene names)

[Reaction]
- ATP + H2O + D-galactose-[galactose-binding protein][side 1] = ADP + phosphate + D-galactose[side 2] + [galactose-binding protein][side 1]

[Substrates]
- ATP; H2O; D-galactose-[galactose-binding protein][side 1]

[Products]
- ADP; phosphate; D-galactose[side 2]; [galactose-binding protein][side 1]

[Comment]
- ATP-binding cassette (ABC) type transporter, characterized by the presence of two similar ATP-binding domains/proteins and two integral membrane domains/proteins. A bacterial enzyme, best characterized from Escherichia coli where it interacts with a periplasmic substrate binding protein and mediates the high affinity uptake of D-galactose and methyl-beta-D-galactoside.

[Orthologs]
- D-galactose transport system ATP-binding protein (K24712)
- methyl-galactoside transport system ATP-binding protein (mglA, K10542): E. coli mglA

[History]
- EC 7.5.2.11 created 2019

[References]
- Hogg RW et al. Nucleotide sequence and analysis of the mgl operon of Escherichia coli K12. Mol Gen Genet 229:453-9 (1991) PMID:1719366
